superpathway of Clostridium acetobutylicum acidogenic fermentation

11 reactions in ModelSEED biochemistry, ordered through shared intermediates.

1. ATP:acetate phosphotransferase (rxn00225): ATP + Acetate <=> ADP + Acetylphosphate. EC 2.7.2.1, 2.7.2.15; dG'0 3.2 +/- 0.4 kcal/mol (openTECR)
2. acetyl-CoA:phosphate acetyltransferase (rxn00173): Phosphate + Acetyl-CoA <=> CoA + Acetylphosphate. EC 2.3.1.8; dG'0 2.9 +/- 0.2 kcal/mol (openTECR)
3. butanoyl-CoA:phosphate butanoyltransferase (rxn00871): Phosphate + Butyryl-CoA <=> CoA + Butanoylphosphate. EC 2.3.1.19; dG'0 5.0 +/- 0.5 kcal/mol (eQuilibrator)
4. ATP:butanoate 1-phosphotransferase (rxn01236): ATP + Butyrate <=> ADP + Butanoylphosphate. EC 2.7.2.7
5. (S)-3-Hydroxybutanoyl-CoA:NAD+ oxidoreductase (rxn01451): NAD + (S)-3-Hydroxybutyryl-CoA <=> NADH + H+ + Acetoacetyl-CoA. EC 1.1.1.211, 1.1.1.35; dG'0 2.1 +/- 1.7 kcal/mol (openTECR)
6. Acetyl-CoA:acetyl-CoA C-acetyltransferase (rxn00178): 2 Acetyl-CoA <=> CoA + Acetoacetyl-CoA. EC 2.3.1.9; dG'0 5.7 +/- 0.6 kcal/mol (openTECR)
7. (S)-3-Hydroxybutanoyl-CoA hydro-lyase (rxn02167): (S)-3-Hydroxybutyryl-CoA <=> H2O + Crotonyl-CoA. EC 4.2.1.-, 4.2.1.17, 4.2.1.55; dG'0 0.8 +/- 0.3 kcal/mol (openTECR)
8. short-chain acyl-coenzyme A dehydrogenase (rxn19247): Butyryl-CoA + ETF-Oxidized <=> Crotonyl-CoA + ETF-Reduced. EC 1.3.8.1
9. pyruvate oxidoreductase (rxn20651): CoA + Pyruvate + Oxidized-ferredoxins <=> CO2 + Acetyl-CoA + H+ + Reduced-ferredoxins. EC 1.2.7.1
10. unnamed reaction (rxn43338): CoA => 2 Acetyl-CoA
11. unnamed reaction (rxn45876): CoA + Pyruvate + 2 Oxidized-ferredoxins <=> CO2 + Acetyl-CoA + H+ + 2 Reduced-ferredoxins

Classes: Fermentation to Butanoate; Fermentation of Pyruvate; Fermentation to Short-Chain Fatty Acids; ; Proteinogenic Amino Acid Degradation; Amino Acid Degradation; Generation of Precursor Metabolite and Energy; Degradation/Utilization/Assimilation

Contained in: superpathway of Clostridium acetobutylicum acidogenic and solventogenic fermentation

Contains: acetate and ATP formation from acetyl-CoA I; pyruvate fermentation to acetate I; pyruvate fermentation to acetate VII; pyruvate fermentation to butanoate